MAP3K20-AS1 (Homo sapiens): relations recorded in Comparative Toxicogenomics Database

MAP3K20-AS1 is affected by bisphenol A [PMID 33476716]; sodium arsenite [PMID 34032870].